Transcription factor: CEBPE (CCAAT enhancer binding protein epsilon)
Species: Homo sapiens
Database: HTRIdb
Content: experimentally verified transcription factor binding to human genes, grouped by technique and paper

Chromatin Immunoprecipitation, PMID 17688422 (1):
- GPX4 (glutathione peroxidase 4)
